Equation: (2E,6E,10E)-geranylgeranyl diphosphate = cembrene C + diphosphate
Left side:
- (2E,6E,10E)-geranylgeranyl diphosphate [2-trans,6-trans,10-trans-geranylgeranyl diphosphate(3−)]: CHEBI:58756; formula C20H33O7P2, charge -3; SMILES CC(C)=CCC/C(C)=C/CC/C(C)=C/CC/C(C)=C/COP(=O)([O-])OP(=O)([O-])[O-]
Right side:
- cembrene C: CHEBI:82798; formula C20H32, charge 0; SMILES CC(C)=C1C/C=C(\C)CC/C=C(\C)CC/C=C(\C)CC1
- diphosphate [diphosphate(3−)]: CHEBI:33019; formula HO7P2, charge -3; SMILES O=P([O-])([O-])OP(=O)([O-])O
Reaction SMILES (left to right): CC(C)=CCC/C(C)=C/CC/C(C)=C/CC/C(C)=C/COP(=O)([O-])OP(=O)([O-])[O-]>>CC(C)=C1C/C=C(\C)CC/C=C(\C)CC/C=C(\C)CC1.O=P([O-])([O-])OP(=O)([O-])O
Status: approved, chemically balanced.

Enzymes curated in Swiss-Prot (1 proteins, 1 organisms):
- Streptomyces sp: dtcycA (M1V9Q0; experimental; PMID:23386483)

Literature: PMID:23386483

Enzyme classification: EC 4.2.3.148, cembrene C synthase
Cross-references: MetaCyc RXN-15705; KEGG R10896
Rhea entry RHEA:42988.
